MNXR182405: Fructose transport via PEP:Pyr PTS (f6p generating)

Reaction: beta-D-fructose 6-phosphate [side 1] + pyruvate [side 1] = beta-D-fructose [side 2] + phosphoenolpyruvate [side 1]
Mass and charge balanced. Transport between compartments.
Compounds:
- beta-D-fructose 6-phosphate (MNXM1107898; chebi:57634), C6H11O9P, charge -2, SMILES O=P([O-])([O-])OC[C@H]1O[C@](O)(CO)[C@@H](O)[C@@H]1O
- pyruvate (MNXM23; chebi:15361), C3H3O3, charge -1, SMILES CC(=O)C(=O)[O-]
- beta-D-fructose (MNXM1364098; chebi:28645), C6H12O6, charge 0, SMILES OC[C@H]1O[C@](O)(CO)[C@@H](O)[C@@H]1O
- phosphoenolpyruvate (MNXM73; chebi:58702), C3H2O6P, charge -3, SMILES C=C(OP(=O)([O-])[O-])C(=O)[O-]

The same reaction in each source database:
- BiGG FRUpts2 (Fructose transport via PEP:Pyr PTS (f6p generating)): D-Fructose 6-phosphate [cytosol] + Pyruvate [cytosol] = Phosphoenolpyruvate [cytosol] + D-Fructose [extracellular]
- BiGG FRUpts2pp (Fructose transport via PEP:Pyr PTS (f6p generating) (periplasm)): D-Fructose 6-phosphate [cytosol] + Pyruvate [cytosol] = Phosphoenolpyruvate [cytosol] + D-Fructose [periplasm]
- ModelSEED rxn37578 (TRANS-RXN-158A.cp.ecoexp.BETA-D-FRUCTOSE): Phosphoenolpyruvate [inside] + beta-D-Fructose [outside] = Pyruvate [inside] + beta-D-Fructose 6-phosphate [inside]
